Pathway figure: Folate metabolic pathway
Paper: Maternal serum folate species in early pregnancy and risk of preterm birth. Lisa M Bodnar, et al. Am J Clin Nutr. 2010 Oct;92(4):864-871. PMC2937585, F1
Candidate Homo sapiens genes, from OCR of the figure and alias matching: MTHFR, CBS, HLA-DRB1, DHFR

Caption: Folate metabolic pathway. THF, tetrahydrofolate; MTHFR, methylenetetrahydrofolate reductase; CBS, cystathionine β synthase; SHMT, serine hydroxymethyltransferase; MS, methionine synthase; SAH, S-adenosylhomocysteine; MT, methyltransferase; DHFR, dihydrofolate reductase; SAM, S-adenosylmethionine; DHF, dihydrofolate.
